Left side:
- bromoacetate: CHEBI:192408; formula C2H2BrO2, charge -1
- H2O [water]: CHEBI:15377; formula H2O, charge 0; SMILES O
Right side:
- glycolate: CHEBI:29805; formula C2H3O3, charge -1; SMILES O=C([O-])CO
- bromide: CHEBI:15858; formula Br, charge -1; SMILES [Br-]
- H(+) [hydron]: CHEBI:15378; formula H, charge 1; SMILES [H+]
Status: approved, chemically balanced.

Enzymes curated in Swiss-Prot (1 proteins, 1 organisms):
- Moraxella sp. (strain B): dehH2, Haloacetate dehalogenase H-2 (Q01399; physiological direction left-to-right; experimental)

These participants make up RHEA:87751: bromoacetate + H2O = glycolate + bromide + H(+)
Comment: Haruhiko Kawasaki, Noriko Tone, Kenzo Tonomura, Purification and Properties of Haloacetate Halidohydrolase Specified by Plasmid from Moraxella sp. Strain B, Agricultural and Biological Chemistry, Volume 45, Issue 1, 1 January 1981, Pages 35–42, https://doi.org/10.1080/00021369.1981.10864494
Specific form of: a haloacetate + H2O = a halide anion + glycolate + H(+) (RHEA:11044)
